pentose phosphate pathway (non-oxidative branch)

Organism: Mus musculus
Source: MouseCyc (gene list; steps from MetaCyc)

Reaction steps:
1. D-ribulose 5-phosphate <=> D-xylulose 5-phosphate (EC 5.1.3.1; RIBULP3EPIM-RXN)
2. D-ribulose 5-phosphate <=> D-ribose 5-phosphate (EC 5.3.1.6; RIB5PISOM-RXN)
3. D-ribose 5-phosphate + D-xylulose 5-phosphate <=> D-sedoheptulose 7-phosphate + D-glyceraldehyde 3-phosphate (EC 2.2.1.1; 1TRANSKETO-RXN)
   follows step 1
4. D-sedoheptulose 7-phosphate + D-glyceraldehyde 3-phosphate <=> β-D-fructofuranose 6-phosphate + D-erythrose 4-phosphate (EC 2.2.1.2; TRANSALDOL-RXN)
5. D-erythrose 4-phosphate + D-xylulose 5-phosphate <=> β-D-fructofuranose 6-phosphate + D-glyceraldehyde 3-phosphate (EC 2.2.1.1; 2TRANSKETO-RXN)

Genes (6): Taldo1, Tkt, Tktl2, Tktl1, Rpe, Rpia

Identifier: NONOXIPENT-PWY
Pathway class: Pentose Phosphate Pathways
Part of: pentose phosphate pathway
Linked pathways: D-ribulose 5-phosphate -> pentose phosphate pathway (oxidative branch) I
Expected taxonomic range: Eukaryota; Bacteria
Key reactions: transaldolase
References: PMID 3539385

Summary (from the reference record of this pathway):
General Background

The pentose phosphate pathway is an alternative way of oxidizing glucose, and in this pathway the oxidation is coupled to NADPH synthesis. As a result, the pentose phosphate pathway is a major source of reducing equivalents for biosynthesis reactions. The pentose phosphate pathway is also important for the conversion of hexoses to pentoses [Zubay83].

About This Pathway

The pentose phosphate pathway is one of the three essential pathways of central metabolism. It supplies three of Escherichia coli's 13 precursor metabolites (compounds needed for the biosyntheses): D-ribose 5-phosphate, D-sedoheptulose 7-phosphate, and D-erythrose 4-phosphate. Regardless of the carbon source upon which Escherichia coli is growing, some carbon must flow through the pentose phosphate pathway to meet the cell's requirements for these metabolites. In addition this pathway is an important source of NADPH, which is also needed for biosyntheses. The pathway begins with one intermediate of glycolysis, β-D-glucose 6-phosphate, and ends with the formation of two others, β-D-fructofuranose 6-phosphate and D-glyceraldehyde 3-phosphate.

For convenience, the pentose phosphate pathway is commonly divided into its preliminary oxidative portion, in which β-D-glucose 6-phosphate is oxidized to D-ribulose 5-phosphate, and its subsequent non-oxidative portion in which through a series of transaldolase and transketolase reactions, D-ribulose 5-phosphate is converted into β-D-fructofuranose 6-phosphate and D-glyceraldehyde 3-phosphate.
